SynGO synapse annotation of Chrna4
GO-CAM causal activity model. Organism: Mus musculus.
Rationale: Fig.7+8: Authors look at the effect of EtOH exposure on expression and presynaptic localization of the nACHR alpha4 subunit in dopaminergic nerve terminals in the nucleus accumbens. Localization is assessed with a alpha4-GFP knock-in mouse model. Authors quantified presynaptic localization by measuring colocalization of GFP-alpha4 with the presynaptic marker synaptophysin withing HT-positive terminals. 27/11/2017 Pim - Based on the known transmembrane topology of the protein, the "integral component of ... membrane" term was chosen.. Experimental description: - Tissue is of mouse species: "The α4 nAChR YFP knock-in mice were produced by replacing ..."
Gene products: Chrna4

Annotated activities:
1. activity of Chrna4 [PMID 29114204]
   occurs in: presynaptic membrane (part of dopaminergic synapse (part of striatum)) [PMID 29114204]